Receptor: Icoslg
Organism: Mus musculus
Protein name: ICOS ligand

Ligands in cell-cell communication lists:
- Icos (Inducible T-cell costimulator): listed by OmniPath ligrecextra; PMID 16951355, 11956294, 10657606, 11023515, 23275603, 23954143, 33033255